Organism: Mus musculus

Components:
1. Arid2 (AT-rich interactive domain-containing protein 2, UniProt E9Q7E2)
2. Smarce1 (SWI/SNF-related matrix-associated actin-dependent regulator of chromatin subfamily E member 1, UniProt O54941)
3. Brd7 (Bromodomain-containing protein 7, UniProt O88665)
4. Actb (Actin, cytoplasmic 1, UniProt P60710)
5. Smarcc1 (SWI/SNF complex subunit SMARCC1, UniProt P97496)
6. Smarca4 (SWI/SNF-related matrix-associated actin-dependent regulator of chromatin subfamily A member 4, UniProt Q3TKT4)
7. Smarcd1 (SWI/SNF-related matrix-associated actin-dependent regulator of chromatin subfamily D member 1, UniProt Q61466)
8. Smarcc2 (SWI/SNF complex subunit SMARCC2, UniProt Q6PDG5)
9. Pbrm1 (Protein polybromo-1, UniProt Q8BSQ9)
10. Smarcd2 (SWI/SNF-related matrix-associated actin-dependent regulator of chromatin subfamily D member 2, UniProt Q99JR8)
11. Actl6b (Actin-like protein 6B, UniProt Q99MR0)
12. Phf10 (PHD finger protein 10, UniProt Q9D8M7)
13. Smarcb1 (SWI/SNF-related matrix-associated actin-dependent regulator of chromatin subfamily B member 1, UniProt Q9Z0H3)

EC: 3.6.4
Evidence: biological system reconstruction evidence based on inference from background scientific knowledge used in manual assertion (ECO:0005547)
References: PMID 23644491, PMID 11073988, PMID 9843504, PMID 28408647, PMID 10884406, PMID 9845365, PMID 12620226, PMID 11790558, PMID 18809673

Complex: Polybromo-associated SWI/SNF ATP-dependent chromatin remodeling complex, ACTL6B variant
Complex Portal accession: CPX-1250
Also called: pBAF complex; Polybromo-associated SWI/SNF ATP-dependent chromatin remodelling complex; Polybromo-associated SWI/SNF complex; Polybromo-associated SWI/SNF ATP-dependent chromatin remodeling complex; Polybromo-associated BAF ATP-dependent chromatin remodelling complex; SWI/SNF-B complex; Polybromo-associated SWItch/Sucrose Non-Fermentable complex; Polybromo-associated BAF complex; Polybromo-associated BRG1-associated factors complex; Polybromo-associated BRM-associated factors complex; Polybromo-associated mSWI/SNF complex

An ATP-dependent chromatin remodeling complex which is recruited to tissue- and lineage-specific promoters and enhancers of target genes and then alters chromatin structure. The precise process is undefined but the complex appears to reduce the superhelicity of the promoter region DNA around nucleosomes and may produce short DNA loops that are detached from the the nucleosomes, enabling access to the promoter region for a range of transcription factors and the pre-initiation complex (PIC). The complex also plays a role in double-strand break and nucleotide excision repair mechanisms and in the decatenation of newly replicated sister chromatids, a requirement for proper chromosome segregation during mitosis. Also targeted to chromatin by phosphatidylinositol-4,5-bisphosphate which promotes the complex binding to actin filaments. The complex additionally interacts with a range of nuclear receptors and the vitamin D receptor (VDR, P48281) via Smarcd subunits. pBAF complexes facilitate the ligand-dependant transcriptional activation of target genes by nuclear hormone receptors and regulates cell differentiation, esp. in cardiac development. Acts as transcriptional repressor of neuronal genes in non-neuronal cells by interacting with the REST repressor complex and histone deacetylases (HDACs). The SWI/SNF complexes have been reported as consisting of 8 to 14 subunits. pBAF exists in two variants, containing either Actl6a (CPX-1248) or Actl6b (this complex) subunit. Subunit Brd7 may be restricted to pBAF complexes in embryonic stem cells and not present in differentiated cells. The alternative ATPase, Smarca2/Brm (Q6DIC0), does not occur in the pBAF complexes. Smarcd1 (Baf60a) and Smarcd2 (Baf60b) may not co-occur. It is not clear if Bcl7a (Q9CXE2), Bcl7b (Q921K9), Bcl7c (O08664) or Smarcd3 (Q6P9Z1) are part of any pBAF variants. Mutations in several subunits affect tissue and developmental processes such as nervous system and cardiac development and maintenance of pluripotency resulting in tumorigenesis or the development of intellectual disorders.

Properties: MW approximately 2 MDa. May contain 2 instances of each subunit as calculated total MW for all subunits is approximately 1 MDa. While the complex is recruited to chromatin by lineage-specific transcription factors it also binds directly to the DNA via several of its subunits, such as Smarcb1 and Smarce1. Smarce1 also has DNA binding-bending activity.

Gene Ontology: chromatin remodeling (GO:0006338); double-stranded DNA binding (GO:0003690); ATPase activity (GO:0016887); chromatin (GO:0000785); regulation of mitotic metaphase/anaphase transition (GO:0030071); ATP binding (GO:0005524); DNA binding, bending (GO:0008301); phosphatidylinositol-4,5-bisphosphate binding (GO:0005546); positive regulation of cell differentiation (GO:0045597); positive regulation of T cell differentiation (GO:0045582); regulation of transcription from RNA polymerase II promoter (GO:0006357); regulation of G0 to G1 transition (GO:0070316); positive regulation of myoblast differentiation (GO:0045663); kinetochore (GO:0000776); nuclear matrix (GO:0016363); regulation of G1/S transition of mitotic cell cycle (GO:2000045); positive regulation of double-strand break repair (GO:2000781); regulation of nucleotide-excision repair (GO:2000819); RSC-type complex (GO:0016586); ATPase-dependent chromatin remodeler activity (GO:0140658)